AHR (Homo sapiens): relations recorded in Comparative Toxicogenomics Database (part 2 of 2)
This database curates links between chemicals and genes. Its gene-to-gene pairs are inferred by rule, often only because both genes are linked to the same chemical, so the cited papers may not show a direct effect.

AHR is affected by (+)-(S)-ar-turmerone [PMID 29191726]; (-)-anisomycin [PMID 15385644]; (-)-epigallocatechin 3-gallate [PMID 11064004, 20450880]; (S)-colchicine [PMID 16611024]; (S)-naringenin [PMID 20450880]; (Z)-3-butylidenephthalide [PMID 29191726]; (Z)-ligustilide [PMID 29191726]; 1,10-phenanthroline [PMID 27180721]; 1,2,3,4,6,7,8-Heptachlorodibenzodioxin [PMID 25654323]; 1,2,3,4,6,7,8-Heptachlorodibenzofuran [PMID 25654323]; 1,2,3,4,7,8-Hexachlorodibenzofuran [PMID 25654323]; 1,2,3,6,7,8-Hexachlorodibenzodioxin [PMID 25654323]; 1,2,3,7,8-Pentachlorodibenzodioxin [PMID 25654323]; 1,2,5,6,9,10-hexabromocyclododecane [PMID 36572169]; 1,2-naphthoquinone [PMID 27853106]; 1,4-benzoquinone [PMID 27853106]; 1,4-dihydroxy-2-naphthoic acid; 1,4-naphthoquinone [PMID 27853106]; 1-Aminopyrene; 1-hydroxy-2-naphthoic acid; 1-methyltryptophan [PMID 35687267]; 1-nitropyrene; 17alpha-ethynylestradiol [PMID 23135549]; 17beta-estradiol [PMID 15026081, 16489025, 16675542, 19619570, 20631324, 21185374 and 7 more]; 17beta-hydroxy-5alpha-androstan-3-one [PMID 15026081].
AHR is affected by 1H-indole [PMID 9407059]; 2,2',4,4',5,5'-hexachlorobiphenyl [PMID 20435334, 25316167]; 2,2',4,4'-Tetrabromodiphenyl ether [PMID 31326446]; 2,3',4,4',5-Pentachlorobiphenyl [PMID 10448124, 21781905, 25654323, 31251971]; 2,3,3',4,4',5-Hexachlorobiphenyl [PMID 10448124, 11339718, 25654323]; 2,3,4,7,8-Pentachlorodibenzofuran [PMID 11294989, 21703235, 21775728, 22923492, 24950391, 25654323]; 2,3,7,8-Tetrachlorodibenzofuran [PMID 3011254, 10448124, 11294989, 15572374, 20435555, 20951181 and 4 more]; 2,3,7,8-tetrachlorodibenzodioxine [PMID 1313025, 1314949, 1322109, 2153679, 2157617, 6279396 and 345 more]; 2,3-bis(4-hydroxyphenyl)propionitrile; 2,4-dibromophenyl 2,4,6-tribromophenyl ether; 2-(2-amino-3-methoxyphenyl)chromen-4-one [PMID 9495809, 12758056, 15313166, 15572374]; 2-Amino-3-methyl-9H-pyrido[2,3-b]indole [PMID 27644595]; 2-Amino-9H-pyrido[2,3-b]indole [PMID 27644595]; 2-acetamidofluorene [PMID 25224404]; 2-nitrofluorene; 3',5'-cyclic AMP [PMID 32781018]; 3,3',4,4',5-pentachlorobiphenyl [PMID 10448124, 15908097, 15990133, 18835349, 19539049, 19692669 and 18 more]; 3,3',4,4'-tetrachlorobiphenyl [PMID 10448124, 11294989, 11339718, 16972788, 18708364, 21775728 and 3 more]; 3,3',5,5'-tetrabromobisphenol A [PMID 31326446]; 3,3',5-triiodo-L-thyronine [PMID 28478156]; 3,3'-diindolylmethane [PMID 9771935, 16972788, 19056653]; 3,4,5,3',4',5'-Hexachlorobiphenyl [PMID 21781905]; 3-Nitrobenzanthrone; 3-Nitrofluoranthene; 3-methyl-3H-imidazo[4,5-f]quinolin-2-amine [PMID 27644595].
AHR is affected by 3-methylcholanthrene [PMID 11158718, 11339718, 11768231, 16109480, 16137816, 16359657 and 16 more]; 4,7-phenanthroline [PMID 8593848, 8738555]; 4-isopropylbenzyl alcohol [PMID 29191726]; 4-nonylphenol; 5-Nitroacenaphthene; 5-aza-2'-deoxycytidine [PMID 21515334]; 5-azacytidine [PMID 12927368]; 6-Nitrochrysene; 6-bromoindirubin-3'-oxime; 7,12-dimethyltetraphene [PMID 9855628, 10953044, 12200463, 15667830, 17275817, 18205319 and 3 more]; 7-Nitrobenz[a]anthracene; 7-ketocholesterol [PMID 11042205, 16480812]; 8-Br-cAMP [PMID 22079614]; 9-Nitroanthracene; Acetyleugenol [PMID 29191726]; Alpinetin [PMID 31676321]; Altertoxin II [PMID 35405071]; Aroclor 1254; Arsenic [PMID 32062438, 33736254]; Aurin [PMID 25477506]; BAY11-7085 [PMID 20132803]; Benzo[ghi]perylene [PMID 11141357, 17665671, 27234499, 35182551]; Benzo[j]fluoranthene [PMID 17665671, 25500124]; Benzo[k]fluoranthene [PMID 12371477, 17665671, 19539049, 21781905, 25500124]; Butylbenzyl phthalate [PMID 22138065].
AHR is affected by CGP 52608 [PMID 28238834]; CH-223191 [PMID 20634293, 21493753, 23196670, 24013123, 24752502, 27020609 and 15 more]; CHIR 99021 [PMID 27752740]; Citalopram [PMID 24316275]; Citalopram analog [PMID 24316275]; Cryptotanshinone [PMID 21262253]; Cynaropicrin [PMID 25680693]; DDE [PMID 25316167, 28651089, 32721735]; DDT [PMID 17311112, 31521043]; Dasatinib [PMID 29545172, 33393179]; Delta(9)-tetrahydrocannabinol [PMID 32103029]; Dihydrotanshinone I [PMID 21262253]; Dioxins [PMID 18329192, 20631054]; Glu-P-1 [PMID 27644595]; Glu-P-2 [PMID 27644595]; Glyphosate [PMID 35457321]; HYDROXYPROPYL BETADEX [PMID 21720915]; Indeno[1,2,3-cd]pyrene [PMID 12371477, 17665671, 21781905, 25500124, 35687267]; Indoxyl acetate [PMID 20000589]; Isradipine [PMID 27732883]; KN-93 [PMID 18089838]; L-tryptophan [PMID 32781018]; Lactic Acid [PMID 30851411]; Licochalcone A [PMID 26134484]; MeIQx [PMID 27644595].
AHR is affected by Monobutylphthalate [PMID 28381288]; N(alpha)-methyl-L-tryptophan [PMID 31054353]; N-[2-(4-bromocinnamylamino)ethyl]isoquinoline-5-sulfonamide [PMID 17823304]; N-acetyl-L-cysteine [PMID 18022818, 21569840, 31551408, 35123993]; N-benzyloxycarbonyl-L-leucyl-L-leucyl-L-leucinal [PMID 10497241, 10722677, 10922479, 12002481, 12237327, 12606767 and 8 more]; Nicotine [PMID 34171359]; Nonylphenol [PMID 34974051]; Olivacine [PMID 14709624]; Omeprazole [PMID 16109480, 21703235, 21861773, 21924250, 23850985, 25797602 and 3 more]; Omeprazole sulfide [PMID 16109480]; PP2 [PMID 25082669]; RU 58668; Resveratrol [PMID 9865727, 10496959, 11597580, 11959854, 14646185, 15142886 and 18 more]; Rhein [PMID 19269596]; Rutecarpine [PMID 20449727]; SB 203580 [PMID 15659807]; SL-327 [PMID 15572374]; Sudan III [PMID 22287322]; T-2 toxin [PMID 31470059]; Tanshinone I [PMID 21262253]; Tetrachlorobisphenol A [PMID 31326446]; Thymol [PMID 29191726]; Trolox [PMID 29724254]; U0126 [PMID 15572374, 29545172, 35687267]; Vanadium [PMID 18541696].
AHR is affected by Vitamin E [PMID 19244175]; Z-Val-Phe-H [PMID 16891617]; acenaphthene [PMID 17665671]; acetylsalicylic acid [PMID 18519978]; acridines; acteoside [PMID 21756928]; actinomycin D [PMID 9145908]; adefovir pivoxil [PMID 25596134]; afimoxifene [PMID 19901195]; aflatoxin B1 [PMID 20106945, 21994236, 27153756, 36442682]; all-trans-retinoic acid [PMID 15075337, 16480812, 21934132, 23724009, 33167477]; alpha-naphthoflavone [PMID 1329656, 7669069, 8390116, 8738555, 8937476, 9707505 and 18 more]; alpha-pinene [PMID 29191726]; alternariol [PMID 35405071]; amiodarone [PMID 35641671]; anethole [PMID 29191726]; annomontine [PMID 20449727]; anthra[1,9-cd]pyrazol-6(2H)-one; anthracene [PMID 17665671, 19362136, 28710019, 30980910]; anthraflavic acid [PMID 19269596]; apigenin [PMID 20450880]; arsenite(3-) [PMID 15894712, 31646340]; atrazine [PMID 22378314, 36841081]; baicalein [PMID 14644660]; baicalin [PMID 17869316, 26204831].
AHR is affected by benidipine [PMID 27732883]; benzo[a]pyrene [PMID 10496959, 10822009, 10953044, 11339718, 11768231, 12200463 and 71 more]; benzo[a]pyrene diol epoxide I [PMID 19150397]; benzo[a]pyrene-7,8-dione [PMID 10706104]; benzo[b]fluoranthene [PMID 21781905]; benzoates [PMID 29472718]; benzothiazole; berberine [PMID 16046213]; bergomottin [PMID 15670584, 21924250]; beta-hexachlorocyclohexane [PMID 33207735]; beta-naphthoflavone [PMID 11752201, 12566446, 15949971, 16399344, 16985168, 17012224 and 24 more]; beta-pinene [PMID 29191726]; biochanin A [PMID 16903077, 28985473]; bis(2-ethylhexyl) phthalate [PMID 34801851]; bisphenol A [PMID 15738621, 16284450, 18180321, 24563381, 26196221, 29275510 and 6 more]; bisphenol F [PMID 24563381]; bitertanol [PMID 25684042]; busulfan [PMID 35641671]; cadmium atom [PMID 31646340]; cadmium dichloride [PMID 23135549, 25596134, 29502740]; cantharidin [PMID 14644660]; carbamazepine [PMID 25979313]; carbaryl [PMID 17553063]; carbazole; carboplatin [PMID 36536508].
AHR is affected by carvacrol [PMID 29191726]; carvone [PMID 29191726]; cerium [PMID 35641671]; chenodeoxycholic acid [PMID 27174168]; chlormequat chloride [PMID 25684042]; chloroacetaldehyde [PMID 25596134]; chlorpyrifos [PMID 20691718, 32156659, 32171938]; chlorpyrifos-methyl; chromium(6+) [PMID 36368423]; chrysazin [PMID 19269596]; chrysene [PMID 12371477, 17665671, 21781905, 25500124]; chrysin [PMID 16972788, 17256720, 19286049]; chrysoeriol [PMID 20553787]; chrysophanol [PMID 19269596]; cidofovir anhydrous [PMID 25596134]; cimetidine [PMID 22733800]; cisplatin [PMID 25596134, 27392435]; clodronic acid [PMID 25596134]; clotrimazole [PMID 26187274]; cobalt dichloride [PMID 17599377, 19320972]; colforsin daropate hydrochloride [PMID 15972329, 17329248, 17823304]; copper(II) nitrate [PMID 27180721]; copper(II) sulfate [PMID 19549813]; crocidolite asbestos [PMID 18687144, 25757056, 29523930]; curcumin [PMID 19018768].
AHR is affected by cyanidin [PMID 23419638]; cycloheximide [PMID 9145908, 15385644]; cyclosporin A [PMID 21632981, 25562108, 25596134, 30294794]; cypermethrin [PMID 25684042]; cyproconazole; cyprodinil [PMID 23228475]; daidzein; decabromodiphenyl ether [PMID 31326446, 34571075]; dexamethasone [PMID 9804617, 17552871, 19022236, 19356061, 19463884, 24091107 and 1 more]; dibenz[a,h]anthracene [PMID 3005314, 3011254, 3024361, 17665671, 19362136, 21781905]; dibenzofuran; dibutyl phthalate; dieldrin [PMID 14636698]; diethyl phthalate; diethylstilbestrol; dihydroresveratrol [PMID 28279696]; dimethyl sulfoxide [PMID 16675542, 33723743]; dimethylarsinic acid [PMID 24161444]; diosmin; dioxygen [PMID 17599377, 18072750, 24355420, 25596134, 25831079, 27103661 and 1 more]; diuron; docosahexaenoic acid [PMID 25956473]; dorsomorphin [PMID 27188386]; doxycycline [PMID 22273977]; emodin.
AHR is affected by epoxomicin [PMID 17445780]; estragole [PMID 29191726]; estrogen; ethylparaben [PMID 37690743]; etoricoxib [PMID 37890551]; eugenol [PMID 17275817, 22686307, 29191726]; felodipine [PMID 27732883]; fenofibrate [PMID 25596134]; flame retardant [PMID 23377616]; flavone; flavones [PMID 20000589]; fludioxonil; fluoranthene [PMID 17665671, 28710019, 30980910]; fluorene [PMID 17665671]; fluvalinate [PMID 25684042]; formononetin [PMID 28985473]; fulvestrant [PMID 28618207, 28985473, 31646340]; gamma-terpinene [PMID 29191726]; geldanamycin [PMID 12237327, 12606767, 20057149, 27105554]; genistein [PMID 19286049, 20057149]; glyburide [PMID 10799337]; herbimycin [PMID 20057149]; hesperetin [PMID 21720915]; hexachlorobenzene [PMID 26219504, 26358519, 27519288, 37169060]; hexadecanoic acid [PMID 30547786, 33736254].
AHR is affected by hydrogen peroxide [PMID 20044591, 21179406, 36368423]; hydroquinone [PMID 35123993]; ifosfamide [PMID 25596134]; imidacloprid [PMID 35457321]; indigo carmine; indirubin [PMID 12972062, 18835349, 24136190]; indirubin-3'-monoxime; indole-3-acetic acid [PMID 9407059, 30324315]; indole-3-methanol [PMID 17311112, 18259752, 37217010]; indolin-2-one [PMID 36368423]; indoxyl sulfate [PMID 21493753, 23639249]; iprodione; isoeugenol [PMID 16972787, 22686307]; isoflavones [PMID 22507882]; isoliquiritigenin [PMID 25110319]; isoprenaline [PMID 24286936]; isorhamnetin [PMID 19794518]; juglone [PMID 19269596]; kaempferol [PMID 10359656, 14644660, 14646185, 17012224, 19034627, 19794518 and 2 more]; ketoconazole [PMID 21753779, 25000292]; kynurenic acid; kynurenine [PMID 32781018]; lactacystin [PMID 10722677, 17445780]; lawsone [PMID 19269596]; lead diacetate [PMID 29502740].
AHR is affected by lead nitrate [PMID 31682781]; leflunomide [PMID 24136188, 28988120]; leptomycin B [PMID 10497241]; limonene [PMID 29191726]; linoleic acid [PMID 18001219]; lipopolysaccharide [PMID 9547351, 24302727, 26259605, 26667767, 27783115]; luteolin; lycopene [PMID 16886892]; malathion [PMID 25684042]; medroxyprogesterone acetate [PMID 32781018]; menadione [PMID 20044591]; mepanipyrim; metformin [PMID 25110054, 25697376]; methylarsonic acid [PMID 24161444]; methylarsonous acid [PMID 28189647]; mifepristone [PMID 19022236, 26187274]; mono(2-ethylhexyl) phthalate [PMID 28381288]; monobenzyl phthalate [PMID 28381288]; monocrotophos [PMID 22733800]; naphthalene [PMID 17665671, 28710019, 29502740, 30980910]; nicardipine [PMID 20067464]; nickel atom [PMID 23195993]; nitrogen mustard [PMID 17204746]; nocodazole [PMID 16611024]; ochratoxin A [PMID 21834667, 30291945].
AHR is affected by oleic acid [PMID 30547786]; oltipraz [PMID 11959854]; oxaliplatin [PMID 36536508]; ozone [PMID 19536146]; p-cymene [PMID 29191726]; paclobutrazol; palmatine [PMID 24583342]; paracetamol [PMID 33811995]; paraoxon [PMID 18519978]; paraquat [PMID 26196221, 35641671]; parathion [PMID 26196221]; pelargonidin [PMID 23735880]; pentachlorobenzene; pesticide [PMID 17956617]; phenanthren-9-amine; phenanthrene [PMID 17665671, 28710019, 29502740, 30980910]; phenanthrolines; phenethyl caffeate [PMID 17204746]; phenobarbital [PMID 12011481, 17505019, 19162173, 19482888, 21335049, 23091169 and 4 more]; phorbol 13-acetate 12-myristate [PMID 8396892, 9706865, 24481452]; pinocembrin [PMID 33393179]; pirinixic acid [PMID 16137816]; poly(I:C) [PMID 27783115]; polychlorinated dibenzodioxine [PMID 16650473, 17850846]; polychlorobiphenyl [PMID 16650473, 17956617].
AHR is affected by polycyclic arene [PMID 16650473, 28710019, 30980910]; pregnenolone 16alpha-carbonitrile [PMID 28428138]; prochloraz; progesterone; propiconazole [PMID 25684042]; prothioconazole [PMID 25684042]; pterostilbene [PMID 28279696, 31004704]; puromycin [PMID 25797602]; pyocyanine [PMID 28476168]; pyrene [PMID 17665671, 28710019, 29502740, 30980910, 33249052]; pyrimethanil; quercetin [PMID 10359656, 14644660, 14646185, 15169886, 17869316, 19034627 and 6 more]; quinizarin [PMID 19269596]; quinolinic acid [PMID 28336214]; quinolone [PMID 27180721]; radicicol [PMID 20057149]; raloxifene hydrochloride [PMID 24481452]; reactive oxygen species [PMID 25800948]; rifampicin [PMID 22733800, 28428138]; rutin [PMID 21756928]; salicylamide [PMID 14729655]; salicylates [PMID 18519978]; sanguinarine [PMID 15993743]; sodium arsenite [PMID 19033395, 28189647, 28589171, 29502740]; sodium benzoate [PMID 19860415].
AHR is affected by sodium dodecyl sulfate [PMID 31734321]; sodium molybdate (anhydrous) [PMID 3040233]; steviol; sulforaphane [PMID 19202560, 19362136]; sulfur dioxide [PMID 32248990]; sulindac [PMID 17985343]; sulindac sulfide [PMID 17985343]; sunitinib [PMID 23288144]; tanespimycin [PMID 37217010]; terbutylazine [PMID 25684042]; tetraconazole [PMID 20143881]; tetraphene [PMID 17665671, 18205319, 21781905, 23396138]; tolterodine tartrate [PMID 24316275]; tranilast [PMID 25826687]; trans-piceid [PMID 21756928]; trichostatin A [PMID 12927368, 28542535, 37217010]; triclosan [PMID 30510588]; trimethylarsine oxide [PMID 24161444]; valproic acid [PMID 23179753, 24383497, 24896083, 24935251, 25979313, 26272509 and 2 more]; xanthenes; xanthurenic acid; zearalenone [PMID 32119988]; zoledronic acid [PMID 25596134].
AHR is in a complex with ABCG2; ACOX2; ACSL1; ACSL4; ACTA2; ADGRF1; ADRA2A; AGR2; AKAP13; ANGPTL2; ANKRD13C; ANKRD30B; ARHGAP22; ARHGAP35; ARHGAP44; ARL3; ARMC12; ARNT [PMID 17392787]; BAMBI; BBX; BCL6; BPIFA2; BRCA1; BRWD1-AS2; CA12.
AHR is in a complex with CA8; CACNA1B; CAD; CALB2; CAST; CCDC144NL; CCDC57; CCDC6; CCL1; CCL5; CCN5; CCND1; CCNG2; CCR7; CD55; CDK4; CDKN1A; CDKN1B; CEACAM3; CENPL; CEP70; CFAP61; CHPT1; CHRDL2; CILK1.
AHR is in a complex with CISD1; CLDN17; CLK3; CLPSL2; CNR2; COLCA1; COX4I1; CRKL; CTNNA1; CTSD; CUEDC1; CXCL13; CXCL8; CYB5B; CYP1A1; CYP1A2; CYP1B1; CYP2A7; CYP2C8; CYP2D6; CYP3A4; DEGS1; DIAPH1; DNMT3L; DTNA.
AHR is in a complex with DUSP14; EHD3; EPS15; ERCC6; ESR1; ESRRA; EXOSC9; FLG; FOXA1; FOXN1; FOXN4; FREM2; GDPD4; GPHB5; GREB1; GRIK4; GSDMC; GSTA1; H2BC1; H2BC21; HCRTR2; HDAC11; HOXC10; HOXC11; HSBP1.
AHR is in a complex with HSPB1; HSPB8; IDH2; IER3; IGFBPL1; IL1B; IL24; IL33; IL6; INHBC; IRF2BPL; IRF3; ISOC2; ITPR1; JPH1; KATNAL2; KCTD16; KCTD3; KIR2DL4; KLF9; KRT75; LAMA4; LGALS8; LGI1; LHX4.
AHR is in a complex with LIF; LIMA1; LINC00173; LRP11; LSM5; LY6E; MAPKAP1; MBNL1; MED13L; MEF2A; MESP1; MGST2; MIDEAS; MLLT6; MLPH; MPI; MRTFB; MS4A7; MSMB; MTCL3; MYOF; MYOM2; NBPF10; NBPF3; NCF1.
AHR is in a complex with NCOA3; NDST1; NELFCD; NFE2L2; NMRAL1; NR2F1; NR3C1; NRIP1; NXT2; OSBPL10; OTUB2; PAXBP1; PCOLCE2; PDCD4; PHACTR1; PIGP; PIK3R1; PLEKHA6; POGZ; PON1; POTEB; PPIAL4A; PRKAB1; PRKAB2; PROX1.
AHR is in a complex with PRPS1; PSG5; PSG9; PTGS2; PTPN6; PWWP3A; RABL2A; RAF1; RALGAPA2; RANBP2; RBBP7; RBM24; RBMS2; RBSN; RELB; RERG; RFFL; RFTN1; RGPD5; RGPD6; RGS3; RHOBTB1; RHOH; RORA; RPL11.
AHR is in a complex with RTN3; RYR3; S100P; SAMD12; SCN3B; SIK3; SLC16A6; SLC22A23; SLC44A1; SLU7; SMAP2; SMARCE1; SNAI2; SNAPIN; SOCS7; SOD1; SORL1; SOS1; SPON2; SPRED1; SPTLC2; SS18; STARD13; STAT5B; SUV39H1.
AHR is in a complex with SWSAP1; SYCP2; SYT12; TARDBP; TBL1XR1; TEAD4; TFF1; THBS2; THEM5; TIPARP; TMEM116; TMEM30A; TMEM45B; TMEM97; TMTC2; TNFSF13B; TNK2; TRERF1; TRIM39; TRIM55; TRIM72; TRPV4; TSKU; TTC3; UBE2E1.
AHR is in a complex with UGT1A1; UGT1A6; UMODL1; VEZT; VIM; VIPR1; VSTM1; VWCE; WBP1L; WDR26; WEE1; ZBTB4; ZCCHC2; ZMAT3; ZMIZ1; ZNF281; ZNF552; ZNF587; ZNF695; ZNF710.